MNXR113101: (S)-2,3-epoxysqualene mutase (cyclizing, cucurbitadienol-forming)

Reaction: cucurbitadienol = (S)-2,3-epoxysqualene
Mass and charge balanced.
Compounds:
- cucurbitadienol (MNXM5105; chebi:62456), C30H50O, charge 0, SMILES CC(C)=CCC[C@@H](C)[C@H]1CC[C@@]2(C)[C@@H]3CC=C4[C@@H](CC[C@H](O)C4(C)C)[C@]3(C)CC[C@]12C
- (S)-2,3-epoxysqualene (MNXM727928; chebi:15441), C30H50O, charge 0, SMILES CC(C)=CCC/C(C)=C/CC/C(C)=C/CC/C=C(\C)CC/C=C(\C)CC[C@@H]1OC1(C)C
EC numbers: 5.4.99.33 (cucurbitadienol synthase)

The same reaction in each source database:
- KEGG R09688 ((S)-2,3-epoxysqualene mutase (cyclizing, cucurbitadienol-forming)): (S)-2,3-Epoxysqualene <=> Cucurbitadienol
- MetaCyc RXN-12327: (3S)-2,3-epoxy-2,3-dihydrosqualene => cucurbitadienol
- Rhea 30999: (S)-2,3-epoxysqualene = cucurbitadienol
- ModelSEED rxn16534 ((S)-2,3-epoxysqualene mutase (cyclizing, cucurbitadienol-forming); (3S)-2,3-epoxy-2,3-dihydrosqualene mutase (cyclizing, cucurbitadienol-forming); CPQ (gene name); R09688; cucurbitadienol synthase): Squalene 2,3-oxide = Cucurbitadienol
